L-arginine biosynthesis in Wolinella succinogenes (strain ATCC 29543 / DSM 1740 / CCUG 13145 / JCM 31913 / LMG 7466 / NCTC 11488 / FDC 602W) (Vibrio succinogenes)

Class: Amino-acid biosynthesis

Sub-pathway: L-arginine from L-ornithine and carbamoyl phosphate
Step 1 of 3: Ornithine carbamoyltransferase, gene argF (WS1753), UniProt Q7M8B5, EC 2.1.3.3
  carbamoyl phosphate + L-ornithine = L-citrulline + phosphate + H(+) [RHEA:19513]
  Location: Cytoplasm
  Function: Reversibly catalyzes the transfer of the carbamoyl group from carbamoyl phosphate (CP) to the N(epsilon) atom of ornithine (ORN) to produce L-citrulline.
  Evidence for the pathway: by sequence model
Step 2 of 3: Argininosuccinate synthase, gene argG (WS2164), UniProt Q7M7P6, EC 6.3.4.5
  L-citrulline + L-aspartate + ATP = 2-(N(omega)-L-arginino)succinate + AMP + diphosphate + H(+) [RHEA:10932]
  Location: Cytoplasm
  Evidence for the pathway: by sequence model
Step 3 of 3: Argininosuccinate lyase, gene argH (WS1218), UniProt Q7M938, EC 4.3.2.1
  2-(N(omega)-L-arginino)succinate = fumarate + L-arginine [RHEA:24020]
  Location: Cytoplasm
  Evidence for the pathway: by sequence model

Sub-pathway: L-ornithine and N-acetyl-L-glutamate from L-glutamate and N(2)-acetyl-L-ornithine (cyclic)
Step 1 of 1: Arginine biosynthesis bifunctional protein ArgJ, gene argJ (WS0330), UniProt Q7MAC9, EC 2.3.1.35, 2.3.1.1
  N(2)-acetyl-L-ornithine + L-glutamate = N-acetyl-L-glutamate + L-ornithine [RHEA:15349]
  L-glutamate + acetyl-CoA = N-acetyl-L-glutamate + CoA + H(+) [RHEA:24292]
  Location: Cytoplasm
  Function: Catalyzes two activities which are involved in the cyclic version of arginine biosynthesis: the synthesis of N-acetylglutamate from glutamate and acetyl-CoA as the acetyl donor, and of ornithine by transacetylation between N(2)-acetylornithine and glutamate.
  Evidence for the pathway: by sequence model

Sub-pathway: N(2)-acetyl-L-ornithine from L-glutamate
Step 1 of 4: Arginine biosynthesis bifunctional protein ArgJ, gene argJ (WS0330), UniProt Q7MAC9, EC 2.3.1.35, 2.3.1.1
  N(2)-acetyl-L-ornithine + L-glutamate = N-acetyl-L-glutamate + L-ornithine [RHEA:15349]
  L-glutamate + acetyl-CoA = N-acetyl-L-glutamate + CoA + H(+) [RHEA:24292]
  Location: Cytoplasm
  Evidence for the pathway: by sequence model
Step 2 of 4: Acetylglutamate kinase, gene argB (WS2140), UniProt Q7M7Q9, EC 2.7.2.8
  N-acetyl-L-glutamate + ATP = N-acetyl-L-glutamyl 5-phosphate + ADP [RHEA:14629]
  Location: Cytoplasm
  Evidence for the pathway: by sequence model
Step 3 of 4: N-acetyl-gamma-glutamyl-phosphate reductase, gene argC (WS2086), UniProt Q7M7U1, EC 1.2.1.38
  N-acetyl-L-glutamate 5-semialdehyde + phosphate + NADP(+) = N-acetyl-L-glutamyl 5-phosphate + NADPH + H(+) [RHEA:21588]
  Location: Cytoplasm
  Evidence for the pathway: by sequence model
Step 4 of 4: Acetylornithine aminotransferase, gene argD (WS0302), UniProt Q7MAE6, EC 2.6.1.11
  N(2)-acetyl-L-ornithine + 2-oxoglutarate = N-acetyl-L-glutamate 5-semialdehyde + L-glutamate [RHEA:18049]
  Cofactors: pyridoxal 5'-phosphate
  Location: Cytoplasm
  Evidence for the pathway: by sequence model
